MNXR186287: reaction in the MetaNetX namespace

Reaction: 2 adenosylcob(III)alamin + 2 diphosphate + Oxidized-Flavoproteins + 2 phosphate = 2 Vitamin B12r + 2 ATP + Reduced-Flavoproteins + 2 H2O
Not balanced or not checked.
Compounds:
- adenosylcob(III)alamin (MNXM1104551; chebi:18408), C72H100CoN18O17P, charge 0, SMILES CC1=CC2=C(C=C1C)[N+]1=CN2[C@H]2O[C@H](CO)[C@@H](OP(=O)([O-])O[C@H](C)CNC(=O)CC[C@@]3(C)C4=C(C)C5=[N+]6C(=CC7=[N+]8C(=C(C)C9=[N+]%10[C@@](C)([C@@H]([C@@H]3CC(N)=O)N4[Co-3]168%10C[C@H]1O[C@@H](N3C=NC4=C3N=CN=C4N)[C@H](O)[C@@H]1O)[C@@](C)(CC(N)=O)[C@@H]9CCC(N)=O)[C@@](C)(CC(N)=O)[C@@H]7CCC(N)=O)C(C)(C)[C@@H]5CCC(N)=O)[C@H]2O
- diphosphate (MNXM11; chebi:33019), HO7P2, charge -3, SMILES [H]OP(=O)([O-])OP(=O)([O-])[O-]
- Oxidized-Flavoproteins (MNXM729102; seedM:cpd27744), C12H9N4O2*, charge 0, SMILES [*]N1C2=CC(C)=C(C)C=C2N=C2C(=O)NC(=O)N=C21
- phosphate (MNXM9; chebi:43474), HO4P, charge -2, SMILES [H]OP(=O)([O-])[O-]
- Vitamin B12r (MNXM1104738; seedM:cpd00423), C62H87CoN13O14P, charge -1, SMILES CC1=C(C)C=C2C(=C1)N1C=[N+]2[C@H]2O[C@H](CO)[C@@H](OP(=O)([O-])O[C@H](C)CNC(=O)CC[C@@]3(C)C4=C(C)C5=[N+]6C(=CC7=C(CCC(N)=O)[C@](C)(CC(N)=O)C8=C(C)C9=[N+]%10[C@@](C)([C@@H]([C@@H]3CC(N)=O)N4[Co-3]16%10N78)[C@@](C)(CC(N)=O)[C@@H]9CCC(N)=O)C(C)(C)[C@@H]5CCC(N)=O)[C@H]2O
- ATP (MNXM3; chebi:30616), C10H12N5O13P3, charge -4, SMILES NC1=NC=NC2=C1N=CN2[C@@H]1O[C@H](COP(=O)([O-])OP(=O)([O-])OP(=O)([O-])[O-])[C@@H](O)[C@H]1O
- Reduced-Flavoproteins (MNXM728243; seedM:cpd28070), C12H11N4O2*, charge 0, SMILES [*]N1C2=CC(C)=C(C)C=C2NC2C(=O)NC(=O)N=C21
- H2O (WATER; mnx:WATER), H2O, charge 0, SMILES [H]O[H]
EC numbers: 2.5.1.M19

The same reaction in each source database:
- ModelSEED rxn45407: 2 H2O + 2 ATP + 2 Vitamin B12r + Reduced-Flavoproteins = 2 Phosphate + 2 PPi + 5 H+ + 2 Calomide + Oxidized-Flavoproteins
